IBA-CoA (cpd28730) in ModelSEED biochemistry

formula C33H47N8O17P3S, charge 0, mass 952.759

Synonyms: indole-3-butyryl-CoA; indole-3-butyryl-Coenzyme A

Formed in:
- ATP + CoA + 4 H+ + Indolebutyric acid <=> PPi + AMP + IBA-CoA (rxn28496, EC 6.2.1.-)
Consumed in:
- IBA-CoA <=> 2 H+ + 2-trans-indole-3-butyryl-CoA (rxn28497, EC 1.3.-.-)